Reaction: 5,6,7,8-tetrahydrobiopterin:NADP+ oxidoreductase
KEGG reaction R01794

Equation
Dihydrobiopterin + NADPH + H+ <=> Tetrahydrobiopterin + NADP+

Compounds
* NADPH (C00005, C21H30N7O17P3)
* NADP+ (C00006, C21H29N7O17P3)
* H+ (C00080, H)
* Dihydrobiopterin (C00268, C9H13N5O3)
* Tetrahydrobiopterin (C00272, C9H15N5O3)

Substrate-product pairs
* NADPH / NADP+ (RC00001)
* Dihydrobiopterin / Tetrahydrobiopterin (RC00023)

Pathways
* Folate biosynthesis (map00790)
* Metabolic pathways (map01100)

Enzymes
* 1.6.99.8 Deleted entry (EC 1.5.1.34)

Orthologs
* dihydropteridine reductase (QDPR, K00357): human QDPR

Comment
* NADH (see R01793)

Cross-references
* RHEA: 32250
